Reduction of L-Dopaquinone leads to Reduction in melanin level
Key event relationship 1892, AOP-Wiki
Upstream event: Reduction of L-Dopaquinone
Downstream event: Reduction in melanin level

Part of:
- Inhibition of tyrosinase leads to decreased population in fish (AOP 292)